L13_leader regulon
Streptococcus mitis B6, RegPrecise 3

Biological process: Ribosome biogenesis
Regulator family: RF00555
Regulog: L13_leader - Streptococcaceae
Regulator type: RNA regulatory element
Size: 2 genes in 1 operons
Method: comparative genomics reconstruction; positions are relative to the first gene's start codon

Regulated operons:
Operon rplM-rpsI
  Element: CGGTATTGTTTACCC... at -108 (score 56)
  rplM (smi_1797): LSU ribosomal protein L13p (L13Ae)
  rpsI (smi_1796): SSU ribosomal protein S9p (S16e)
